VAC14 (Vac14 homolog (S. cerevisiae))
Signalling relations curated in SPIKE. Organism: Homo sapiens.

Interacts with: COPS5 (Y2H) [PMID 15480426]; TXNIP (Y2H) [PMID 10814541]; EIF4A2 (IP) [PMID 17353931]; NOS1 [PMID 17161399]